Possible Homo sapiens genes, matched automatically to the figure's text: RAC3, KRAS, RAC1, NRAS, RAC2, RHOG, HRAS

Caption: The role of γ-tocotrienol and statins in attenuating 3-hydroxy-3methyl-glutaryl-coenzyme A (HMGCoA) reductase activity and downstream progression of the mevalonate synthesis pathway
Paper: Synergistic anticancer effects of combined γ-tocotrienol with statin or receptor tyrosine kinase inhibitor treatment. Paul W. Sylvester. Genes Nutr. 2012 Jan;7(1):63-74. PMC3250527, F1
Pathway figure: The role of Gamma-tocotrienol and statins in attenuating 3-hydroxy-3methyl-glutaryl-coenzyme A (HMGCoA) reductase activity and downstream progression of the mevalonate synthesis pathway
